Category: Endometrial Carcinoma
Organism: Homo sapiens
Source: DisGeNet, disease

Members (70):
ABCC9, AKR1B1, AKR1B10, AKR1C1, AKR1C3, ARID1A, ATR, AXIN1, BIRC5, CASC2, CCL2, CDH1, CDKN1C, CHD4, CHFR, CTNNB1, CUX1, CXCL8, CYP11A1, DCN, EGFR, EP300, ESR1, ESR2, EZH2, FBXW7, FGFR2, FH, HOXA10, HOXA11, HSD17B2, IGF1R, JAZF1, LASP1, MAP3K4, MAX, MLH1, MLH3, MSH2, MSH3, MSH6, MTHFR, MYC, NFE2L2, NRIP1, PAWR, PGR, PIK3R2, PLXNA3, PMS1
PMS2, POLD1, POLE, PTEN, RAD21, RNF43, SEMA3B, SEMA3F, SIX1, SOCS3, SPOP, SRD5A2, SRSF10, STAR, SULT2B1, SUZ12, TNFSF10, TSPYL2, VEGFA, ZEB1